Pathway figure: Host-Helminth interaction: There are two sides of immune response against a parasite invasion, one leads to worm survival in host and the other to worm killing
Paper: Micromanagement of Immune System: Role of miRNAs in Helminthic Infections. Naina Arora, et al. Front Microbiol. 2017;8:586. PMC5390025, F2
Possible Homo sapiens genes, matched automatically to the figure's text: IL25, IL33, MIR155, MIR4661, MIR98, ARG1
Possible Mus musculus genes, matched automatically to the figure's text: Mir155, Mir98, lg

Caption: Host-Helminth interaction: There are two sides of immune response against a parasite invasion, one leads to worm survival in host and the other to worm killing. The breaking of intestinal epithelial barrier by helminth generate alarmins and recruit dendritic cells to the site of infection. Helminth’s associated immunogens like excretory secretory (ES) products, eggs, helminth derived products etc., plays important role. The immunomodulation by helminth and host response have specific cytokine signature. The immune regulation from worm survival to worm killing is tightly regulated at post-transcriptional level by microRNA. Immune cells and cytokines have specific microRNA profile which decide the course of pathway. Here, microRNAs stated in gray boxes have been found in host of diseases and are suspected to play role in host-helminth interaction by controlling the immune cells or associated cytokines.
